A KEGG ortholog group

Functional classification
KEGG Orthology (KO) > Not Included in Pathway or Brite > Unclassified: metabolism > Enzymes with EC numbers
Enzymes > 3. Hydrolases > 3.2  Glycosylases > 3.2.2  Hydrolysing N-glycosyl compounds > 3.2.2.19  [protein ADP-ribosylarginine] hydrolase

This ortholog is ADP-ribosylarginine hydrolase.
KEGG ortholog K01245
Symbol: ADPRH
EC: 3.2.2.19

Genes in model organisms
Homo sapiens (human): ADPRH
Mus musculus (house mouse): Adprh
Rattus norvegicus (rat): Adprh
Danio rerio (zebrafish): adprh

Cross-references
GO: 0003875

References
Takada T et al. Cloning and site-directed mutagenesis of human ADP-ribosylarginine hydrolase. J Biol Chem 268:17837-43 (1993) PMID:8349667
